Type: synthetic organic

Targets:
- δ receptor [OPRD1] (agonist, selective; pKi 9.1; human; PMID 18788723)
- κ receptor [OPRK1] (agonist; pKi 7.4; human; PMID 18788723)
- μ receptor [OPRM1] (agonist; pKi 7.5; human; PMID 18788723)

Ligand: ADL5859